UCK2
Organism: Homo sapiens
Identifier: Q9BZX2
Protein name: Uridine-cytidine kinase 2

Regulation collected from pathway and interaction resources:
METTL3 (N(6)-adenosine-methyltransferase catalytic subunit METTL3) activates UCK2 [SIGNOR; PMID 34430596]
AR (Androgen receptor) regulates transcription of UCK2 [HTRIdb; PMID 20610535]
hsa-miR-199a* targets the mRNA of UCK2 [miRTarBase; PMID 32670881]
Binding partners, no direction known: UCK2 [HINT, HPRD, HuRI; PMID 12876357, 15130468, 15735337, 32015544, 36190114]

Intercellular roles and location: intracellular